superpathway of flavones and derivatives biosynthesis (part 1 of 2)

Organism: Arabidopsis thaliana
Source: AraCyc PMN 17

Identifier: PWY-6266-ARA
Sub-pathways: quercetin glycoside biosynthesis (Arabidopsis); kaempferol glycoside biosynthesis (Arabidopsis)

Reactions in order (part 1 of 2):
[quercetin glycoside biosynthesis (Arabidopsis)]
1. quercetin + UDP-α-D-glucose => quercetin 7-O-glucoside + UDP + H+ (EC 2.4.1.237; RXN-8264)
   enzyme: quercetin 7-O-glucosyltransferase, encoded by UGT73C6 (AT2G36790); evidence: PMID 12900416. Note: Using a functional genomics approach to identify candidate genes in mutant lines of Arabidopsis lacking the commonly found flavonol-3-O-rhamnoside-7-O-rhamnosides, the cDNA encoding UDP-glucose:flavonol-3-O-glycoside-7-O-glucosyltransferase (UGT73C6) was isolated from Arabidopsis thaliana. Its molecular function of attaching a glucosyl residue to the 7-O-position of the flavonols kaempferol, quercetin and their 3-O-glycoside derivatives was confirmed by expressing and characterizing the recombinant protein in E. coli. UGT73C6 expressed a 10 time higher specific activity towards kaempferol/quercetin 3-O-rhamnoside in comparison to the corresponding aglycones. The glycosylation pattern obtained from UGT78D1 mutants and the preference of the 7-O-glucosyltransferase (UGT73C6) for glycosides indicates that the 7-O-glucosylation is the second step in forming the predominant flavonol diglycosides (flavonol 3-O-rhamnoside-7-O-rhamnoside, flavonol 3-O-rhamnoside-7-O-glucoside) present in Arabidopsis[PMID 12900416].
   enzyme: quercetin 7-O-glucosyltransferase, encoded by UGT71C2 (AT2G29740), UGT76E12 (AT3G46660), UGT76E11 (AT3G46670), UGT89B1 (AT1G73880), UGT88A1 (AT3G16520), UGT71C4 (AT1G07250), UGT73B4 (AT2G15490), AT2G26480, UGT76E2 (AT5G59590), UGT71C1 (AT2G29750), UGT76E1 (AT5G59580)
   enzyme: quercetin 7-O-glucosyltransferase, encoded by UGT84B1 (AT2G23260); evidence: PMID 12445128, 11042207. Note: Out of 10 putative UDP-glucosyltransferases from the Arabidopsis genome, only UGT84B1 showed high activity towards IAA in an in-vitro assay using purified recombinant proteins [PMID 11042207]. This protein was also shown to be able to catalyze the glucosylation of the naturally-occuring 2-cis-abscisate, as well as its 'unnatural' counterpart: (-)-ABA. The significance of the dual glucosylation of this enzyme remains uncertain. When constitutively overexpressed in planta the UGT84B1 gene was shown to be able to disturb IAA homeostasis [PMID 11042207, 12445128].
   enzyme: quercetin 7-O-glucosyltransferase, encoded by UGT74F1 (AT2G43840); evidence: PMID 12475971, 15352060, 18385129, 18248508. Note: UGT74F1 is a glucosyltransferase that acts on benzoate and salicylate [PMID 17085977, 11641410]. It also appears to act on anthranilate [PMID 12475971], quercetin[PMID 15352060], and 4-aminobenzoate [PMID 18385129]. A closely related enzyme in Arabidopsis, UGT74F2 seems to possess many over-lapping activities, but, it appears to be expressed at a higher level, and does have some biochemical differences. For instance, while UGT74F2 can catalyze the formation of SGE and SAG in vitro, UGT74F1 only appears to promote the formation of SAG [PMID 18248508]. There is in vivo evidence for its participation in salicylic acid modification based on the reduction of SAG observed in a ugt74f1 mutant [PMID 18248508]. To date, the subcellular localization and precise biological function of UGT74F1 remain unknown, but, given its ability to act upon several different substrates, it may be involved in multiple biochemical pathways in planta.
   enzyme: quercetin 7-O-glucosyltransferase, encoded by UGT73C5 (AT2G36800); evidence: PMID 15342621. Note: The UDP glycosyltransferase (UGT) encoded by the Arabidopsis UGT73C5 catalyzes the formation of O-glucosides. The activity of enzyme was tested on a variety of cytokinins. Two interesting characteristics emerged from that study: i) in contrast to cytokinin-O-glycosyltransferases from other species [PMID 11331778, 12644686], recombinant Arabidopsis UGT73C5 catalyzes the glucosylation of both trans- and cis-zeatin [PMID 15342621] (albeit with much lesser efficiency that UGT85A1); ii) the N-glucosylation of dihydrozeatin abolished activity of UGT73C5, implying that glucosylation at one site of the cytokinin strongly influences secondary glucosylations [PMID 15342621]; and iii) UGT73C5 catalyzes the O-glucosylation of dihydrozeatin better than other cytokinins and more efficiently than other Arabidopsis O-glucosyltransferases [PMID 15342621].
   enzyme: flavonol 7-O-beta-glucosyltransferase, encoded by AT3G46700
   enzyme: quercetin 7-O-glucosyltransferase, encoded by UGT73B2 (AT4G34135); evidence: PMID 14697269. Note: The cDNA encoding a flavonol 3-O-glucosyltransferase (AtGT-1) was isolated from Arabidopsis thaliana. Its molecular function of attaching glucose to the 3-O-position of the C-ring was confirmed as recombinant protein expressed in E. coli. However, although the enzyme preferred to glucosylate the 3-O-position of flavonols such as kaempferol, quercetin and isorhamnetin, flavonoids missing the 3-hydroxyl group such as the flavanones eriodictyol and naringenin or the flavones luteolin and apigenin were glucosylated with high efficiency at the 7-O-position of the A-ring. In contrary to the reported substrate specificity of this enzyme another author reported the characterization of an enzyme encoded by the same locus (At4g34135) that has been specific for the 7-O-position (A-ring) of flavonols, flavanones and flavones but also had a lower affinity to glucosylate the 3-O-position (C-ring) of kaempferol and quercetin, eventually also forming the flavonol 3,5-diglucosides [PMID 14697269]. The reversed position preference of the two reported enzymes originating from the same locus remains to be validated but may reflect the low substrate specificity of that glucosyltransferase (UGT73B2). Additional information: The Arabidopsis locus At4g34135 consists of two splice variants (At4g34135.1 and At4g34135.2)
   enzyme: quercetin 7-O-glucosyltransferase, encoded by UGT73B1 (AT4G34138). Note: The Arabidopsis thaliana UGT73B1 gene was shown to encode a protein with glucosyltransferase activity. The enzyme was expressed in E. coli as a GST-fusion protein. The purified protein was assayed for its substrate specificity: the enzyme was shown to catalyze the glucosylation of the naturally-occuring 2-cis-abscisate, as well as its 'unnatural' counterpart (-)-ABA.
2. quercetin + UDP-α-D-glucose => UDP + quercetin-3-O-β-D-glucoside + H+ (EC 2.4.1.91; RXN1F-462)
   enzyme: quercetin 3-O-glucosyltransferase, encoded by UGT73C6 (AT2G36790); evidence: PMID 12900416. Note: Using a functional genomics approach to identify candidate genes in mutant lines of Arabidopsis lacking the commonly found flavonol-3-O-rhamnoside-7-O-rhamnosides, the cDNA encoding UDP-glucose:flavonol-3-O-glycoside-7-O-glucosyltransferase (UGT73C6) was isolated from Arabidopsis thaliana. Its molecular function of attaching a glucosyl residue to the 7-O-position of the flavonols kaempferol, quercetin and their 3-O-glycoside derivatives was confirmed by expressing and characterizing the recombinant protein in E. coli. UGT73C6 expressed a 10 time higher specific activity towards kaempferol/quercetin 3-O-rhamnoside in comparison to the corresponding aglycones. The glycosylation pattern obtained from UGT78D1 mutants and the preference of the 7-O-glucosyltransferase (UGT73C6) for glycosides indicates that the 7-O-glucosylation is the second step in forming the predominant flavonol diglycosides (flavonol 3-O-rhamnoside-7-O-rhamnoside, flavonol 3-O-rhamnoside-7-O-glucoside) present in Arabidopsis[PMID 12900416].
   enzyme: flavonol 3-O-glucosyltransferase, encoded by AT5G38040, AT2G18570, AT4G36770, AT2G18560, AT3G21760, AT3G46700, AT1G05675, AT1G01390, AT5G17040, AT3G21790, AT2G29710
   enzyme: quercetin 3-O-glucosyltransferase, encoded by UGT71C2 (AT2G29740), UGT71B5 (AT4G15280), UGT76E12 (AT3G46660), UGT76E11 (AT3G46670), UGT71B8 (AT3G21800), UGT71C3 (AT1G07260), UGT78D3 (AT5G17030), UGT89B1 (AT1G73880), UGT88A1 (AT3G16520), UGT72B3 (AT1G01420), UGT71C4 (AT1G07250), UGT73B5 (AT2G15480), UGT73B4 (AT2G15490), UGT76E2 (AT5G59590), UGT76E1 (AT5G59580), UGT71C5 (AT1G07240), UGT73B3 (AT4G34131), UGT71D1 (AT2G29730)
   enzyme: UDP-glycosyltransferase 72E2, encoded by AT5G66690
   enzyme: UDP-glycosyltransferase 76C2, encoded by UGT76C2 (AT5G05860); evidence: PMID 15342621
   enzyme: UDP-glycosyltransferase 74E2, encoded by AT1G05680; evidence: PMID 20798329, 18702669. Note: The UGT74E2 enzyme is a member of the group L class of glycosyltransferases found in Arabidopsis. Two other members of this family have been shown to conjugate glucose to phytohormones. UGT74E2 was tested against a number of different hormones, including indole-3-acetate and 2-cis-abscisate, but it showed a strong preference for the auxin indole-3-butyrate (IBA) based on in vitro assays. Furthermore, levels of IBA and indole-3-butyryl-glucose were up-regulated in plants over-expressing this enzyme demonstrating an endogenous role for UGT74E2 in IBA metabolism [PMID 20798329]. The transcript and protein levels for this enzyme are significantly elevated in response to hydrogen peroxide, suggesting that this enzyme may play a role in mediating crosstalk between ROS (reactive oxygen species) and auxin signaling pathways in plants [PMID 20798329]. Plants over-expressing UGT74E2 have increased tolerance to several stresses including elevated levels of NaCl and drought. These plants also have hypersensitivity to 2-cis-abscisate in assays of seed germination and early seedling development [PMID 20798329]. UGT74E2 has also been shown to be active against several metabolites produced from the breakdown of the synthetic pollutant and explosive 4-amino-2,6-dinitrotoluene (TNT). Although this does not represent an endogenous activity of the enzyme, it does suggest that UGT74E2 and other glycosyltransferases could play a role in the phytoremediation of dangerous substances [PMID 18702669].
   enzyme: UDP-glycosyltransferase 72E1, encoded by AT3G50740
   enzyme: quercetin 3-O-glucosyltransferase, encoded by UGT71B1 (AT3G21750); evidence: PMID 11641410. Note: UGT71B1 is a glucosyltransferase that can attach glucose to a number of hydroxylated phenolic compounds [PMID 11641410] as well as quercetins [PMID 15352060] in vitro. To date, the subcellular location of this protein has not been identified and its biological role has not been established in vivo. Nevertheless, its in vitro ability to target gentisate, a derivative of salicylate, as well quercetin indicates that it could potentially play a role in plant defense [PMID 11641410, 15352060].
   enzyme: Flavonol 3-O-glucosyltransferase UGT71C1, encoded by UGT71C1 (AT2G29750)
   enzyme: flavonol 3-O-glucosyltransferase, encoded by UGT73B2 (AT4G34135); evidence: PMID 14697269. Note: The cDNA encoding a flavonol 3-O-glucosyltransferase (AtGT-1) was isolated from Arabidopsis thaliana. Its molecular function of attaching glucose to the 3-O-position of the C-ring was confirmed as recombinant protein expressed in E. coli. However, although the enzyme preferred to glucosylate the 3-O-position of flavonols such as kaempferol, quercetin and isorhamnetin, flavonoids missing the 3-hydroxyl group such as the flavanones eriodictyol and naringenin or the flavones luteolin and apigenin were glucosylated with high efficiency at the 7-O-position of the A-ring. In contrary to the reported substrate specificity of this enzyme another author reported the characterization of an enzyme encoded by the same locus (At4g34135) that has been specific for the 7-O-position (A-ring) of flavonols, flavanones and flavones but also had a lower affinity to glucosylate the 3-O-position (C-ring) of kaempferol and quercetin, eventually also forming the flavonol 3,5-diglucosides [PMID 14697269]. The reversed position preference of the two reported enzymes originating from the same locus remains to be validated but may reflect the low substrate specificity of that glucosyltransferase (UGT73B2). Additional information: The Arabidopsis locus At4g34135 consists of two splice variants (At4g34135.1 and At4g34135.2)
   enzyme: quercetin 3-O-glucosyltransferase, encoded by UGT73B1 (AT4G34138). Note: The Arabidopsis thaliana UGT73B1 gene was shown to encode a protein with glucosyltransferase activity. The enzyme was expressed in E. coli as a GST-fusion protein. The purified protein was assayed for its substrate specificity: the enzyme was shown to catalyze the glucosylation of the naturally-occuring 2-cis-abscisate, as well as its 'unnatural' counterpart (-)-ABA.
   enzyme: quercetin 3-O-glucosyltransferase, encoded by UGT78D2 (AT5G17050); evidence: PMID 15807784, 17277900. Note: The At5g17050 gene has been found to encode a flavonoid 3-O-glucosyltransferase in Arabidopsis thaliana introducing a glucose group to the 3-position of the flavonoid C-ring. The gene was induced in response to plants overexpressing the PAP1 gene encoding an MYB transcription factor. Homozygote mutants bearing T-DNA insertions of the gene did not produce the protein and were found to contain significantly less anthocyanins than the wild type. The molecular function was confirmed by expressing recombinant proteins in E. coli. The enzyme accepted both anthocyanidins (cyanidin, pelargonidin and delphinidin) and flavonols (kaempferol, quercetin and myricetin) and converted them to the corresponding 3-O-glucosides. The enzyme also accepted flavonoids which have not been found in Arabidopsis (delphinidin, myricetin) [PMID 15807784]. The molecular function of At5g17050 as flavonoid/anthocyanin 3-O-glucosyltransferase was confirmed using the anthocyaninless1 (anl1) mutant of Arabidopsis which showed a dramatic loss of glucosylated anthocyanin. The gene At5g17050 was expressed in all tissues investigated such as rosette leaves, stems, flower buds and roots [PMID 17277900].
   enzyme: quercetin 3-O-glucosyltransferase, encoded by UGT78D1 (AT1G30530); evidence: PMID 12900416. Note: Using a functional genomics approach to identify candidate genes in mutant lines of Arabidopsis lacking the commonly found flavonol-3-O-rhamnoside-7-O-rhamnosides, the cDNA encoding UDP-rhamnose:flavonol-3-O-rhamnosyltransferase (UGT78D1) was isolated from Arabidopsis thaliana. Its molecular function of attaching a rhamnosyl residue to the 3-O-position of the flavonols kaempferol and quercetin was confirmed by expressing and characterizing the recombinant protein in E. coli. The glycosylation pattern obtained from UGT78D1 mutants and the preference of the 7-O-glucosyltransferase (UGT73C6) for glycosides rather than flavonol aglycons indicates that the 3-O-rhamnosylation is the first step in forming the predominant flavonol diglycosides (flavonol 3-O-rhamnoside-7-O-rhamnoside, flavonol 3-O-rhamnoside-7-O-glucoside) present in Arabidopsis[PMID 12900416].
3. quercetin-3-O-β-D-glucoside + UDP-α-D-glucose => quercetin-3-gentiobioside + UDP (EC 2.4.1; RXN-13797)
   no enzyme is linked to this step in the database
4. quercetin-3-gentiobioside + UDP-β-L-rhamnose => quercetin 3-O-gentiobioside-7-O-rhamnoside + UDP + H+ (EC 2.4.1; RXN-14012)
   enzyme: quercetin 3-gentiobioside 7-O-rhamnosyltransferase, encoded by UGT89C1 (AT1G06000); evidence: PMID 17314094. Note: Utilizing transcriptome coexpression analysis comparing the correlation of the expression of known flavonoid biosynthetic genes with candidate genes a potential glycosyltransferase gene was identified in Arabidopsis thaliana. The gene (UGT89C1/At1g06000) encoded a flavonol 7-O-rhamnosyltransferase which exclusively rhamnosylated the 7-position of flavonol mono- and diglucosides and could only utilize UDP-β-L-rhamnose as sugar donor. The molecular function of the flavonol 7-O-rhamnosyltransferase was confirmed through T-DNA mutants with an transcriptional blocked UGT89C1. The metabolic profile of the knock-out mutant lacked all typical rhamnosylated compounds usually dominating the Arabidopsis wildtyp. The full length cDNA encoding the flavonol 7-O-rhamnosyltransferase was recombinant expressed in Escherichia coli and characterized in terms of catalytic properties. The flavonol 7-O-rhamnosyltransferase was able to catalyze the formation of kaempferol-3-rhamnoside-7-rhamnoside from kaempferol-3-rhamnoside, kaempferol-3-glucoside-7-rhamnoside from kaempferol-3-glucoside, kaempferol-3-O-gentiobioside-7-O-rhamnoside from kaempferol-3-gentiobioside and kaempferol 3-O-rhamnosyl(1->2)glucoside-7-O-rhamnoside from kaempferol 3-O-β-D-glucosyl-(1->2)-glucoside. When quercetin mono- and diglucosides were used as substrates the flavonol 7-O-rhamnosyltransferase converted with lower efficiency quercetin 3-O-rhamnoside to quercetin-3-rhamnoside-7-rhamnoside and with high efficiency quercetin-3-glucoside to quercetin-3-O-glucoside-7-O-rhamnoside, quercetin 3-O-sophoroside to quercetin 3-O-rhamnosyl(1->2)glucoside-7-O-rhamnoside and quercetin-3-gentiobioside to quercetin 3-O-gentiobioside-7-O-rhamnoside. The flavonol 7-O-rhamnosyltransferase was highly expressed in floral buds but showed only a low expression in roots, stems and siliques. Whereas the kaempferol glycosides dominated in leaves, quercetin glycosides were more abundant in floral buds and flowers [PMID 17314094].
5. quercetin-3-O-β-D-glucoside + UDP-α-D-glucose => quercetin 3-O-β-D-glucosyl-(1->2)-β-D-glucoside + UDP (EC 2.4.1.239; RXN-14000)
   no enzyme is linked to this step in the database
   follows step 2
6. quercetin 3-O-β-D-glucosyl-(1->2)-β-D-glucoside + UDP-β-L-rhamnose => quercetin 3-O-glucosyl-(1->2)-glucoside-7-O-rhamnoside + UDP + H+ (EC 2.4.1; RXN-14011)
   enzyme: quercetin 3-sophoroside 7-O-rhamnosyltransferase, encoded by UGT89C1 (AT1G06000); evidence: PMID 17314094. Note: Utilizing transcriptome coexpression analysis comparing the correlation of the expression of known flavonoid biosynthetic genes with candidate genes a potential glycosyltransferase gene was identified in Arabidopsis thaliana. The gene (UGT89C1/At1g06000) encoded a flavonol 7-O-rhamnosyltransferase which exclusively rhamnosylated the 7-position of flavonol mono- and diglucosides and could only utilize UDP-β-L-rhamnose as sugar donor. The molecular function of the flavonol 7-O-rhamnosyltransferase was confirmed through T-DNA mutants with an transcriptional blocked UGT89C1. The metabolic profile of the knock-out mutant lacked all typical rhamnosylated compounds usually dominating the Arabidopsis wildtyp. The full length cDNA encoding the flavonol 7-O-rhamnosyltransferase was recombinant expressed in Escherichia coli and characterized in terms of catalytic properties. The flavonol 7-O-rhamnosyltransferase was able to catalyze the formation of kaempferol-3-rhamnoside-7-rhamnoside from kaempferol-3-rhamnoside, kaempferol-3-glucoside-7-rhamnoside from kaempferol-3-glucoside, kaempferol-3-O-gentiobioside-7-O-rhamnoside from kaempferol-3-gentiobioside and kaempferol 3-O-rhamnosyl(1->2)glucoside-7-O-rhamnoside from kaempferol 3-O-β-D-glucosyl-(1->2)-glucoside. When quercetin mono- and diglucosides were used as substrates the flavonol 7-O-rhamnosyltransferase converted with lower efficiency quercetin 3-O-rhamnoside to quercetin-3-rhamnoside-7-rhamnoside and with high efficiency quercetin-3-glucoside to quercetin-3-O-glucoside-7-O-rhamnoside, quercetin 3-O-sophoroside to quercetin 3-O-rhamnosyl(1->2)glucoside-7-O-rhamnoside and quercetin-3-gentiobioside to quercetin 3-O-gentiobioside-7-O-rhamnoside. The flavonol 7-O-rhamnosyltransferase was highly expressed in floral buds but showed only a low expression in roots, stems and siliques. Whereas the kaempferol glycosides dominated in leaves, quercetin glycosides were more abundant in floral buds and flowers [PMID 17314094].
7. quercetin-3-O-β-D-glucoside + UDP-β-L-rhamnose => quercetin-3-O-glucoside-7-O-rhamnoside + UDP (EC 2.4.1; RXNQT-4161)
   enzyme: quercetin 3-glucoside 7-O-rhamnosyltransferase, encoded by UGT89C1 (AT1G06000); evidence: PMID 17314094. Note: Utilizing transcriptome coexpression analysis comparing the correlation of the expression of known flavonoid biosynthetic genes with candidate genes a potential glycosyltransferase gene was identified in Arabidopsis thaliana. The gene (UGT89C1/At1g06000) encoded a flavonol 7-O-rhamnosyltransferase which exclusively rhamnosylated the 7-position of flavonol mono- and diglucosides and could only utilize UDP-β-L-rhamnose as sugar donor. The molecular function of the flavonol 7-O-rhamnosyltransferase was confirmed through T-DNA mutants with an transcriptional blocked UGT89C1. The metabolic profile of the knock-out mutant lacked all typical rhamnosylated compounds usually dominating the Arabidopsis wildtyp. The full length cDNA encoding the flavonol 7-O-rhamnosyltransferase was recombinant expressed in Escherichia coli and characterized in terms of catalytic properties. The flavonol 7-O-rhamnosyltransferase was able to catalyze the formation of kaempferol-3-rhamnoside-7-rhamnoside from kaempferol-3-rhamnoside, kaempferol-3-glucoside-7-rhamnoside from kaempferol-3-glucoside, kaempferol-3-O-gentiobioside-7-O-rhamnoside from kaempferol-3-gentiobioside and kaempferol 3-O-rhamnosyl(1->2)glucoside-7-O-rhamnoside from kaempferol 3-O-β-D-glucosyl-(1->2)-glucoside. When quercetin mono- and diglucosides were used as substrates the flavonol 7-O-rhamnosyltransferase converted with lower efficiency quercetin 3-O-rhamnoside to quercetin-3-rhamnoside-7-rhamnoside and with high efficiency quercetin-3-glucoside to quercetin-3-O-glucoside-7-O-rhamnoside, quercetin 3-O-sophoroside to quercetin 3-O-rhamnosyl(1->2)glucoside-7-O-rhamnoside and quercetin-3-gentiobioside to quercetin 3-O-gentiobioside-7-O-rhamnoside. The flavonol 7-O-rhamnosyltransferase was highly expressed in floral buds but showed only a low expression in roots, stems and siliques. Whereas the kaempferol glycosides dominated in leaves, quercetin glycosides were more abundant in floral buds and flowers [PMID 17314094].
   follows step 2
8. quercetin + UDP-β-L-rhamnose => H+ + quercetin 3-O-rhamnoside + UDP (EC 2.4.1; RXN-8267)
   enzyme: flavonol-3-O-rhamnosyltransferase, encoded by UGT78D1 (AT1G30530); evidence: PMID 12900416. Note: Using a functional genomics approach to identify candidate genes in mutant lines of Arabidopsis lacking the commonly found flavonol-3-O-rhamnoside-7-O-rhamnosides, the cDNA encoding UDP-rhamnose:flavonol-3-O-rhamnosyltransferase (UGT78D1) was isolated from Arabidopsis thaliana. Its molecular function of attaching a rhamnosyl residue to the 3-O-position of the flavonols kaempferol and quercetin was confirmed by expressing and characterizing the recombinant protein in E. coli. The glycosylation pattern obtained from UGT78D1 mutants and the preference of the 7-O-glucosyltransferase (UGT73C6) for glycosides rather than flavonol aglycons indicates that the 3-O-rhamnosylation is the first step in forming the predominant flavonol diglycosides (flavonol 3-O-rhamnoside-7-O-rhamnoside, flavonol 3-O-rhamnoside-7-O-glucoside) present in Arabidopsis[PMID 12900416].
   follows step 1
9. quercetin 3-O-rhamnoside + UDP-β-L-rhamnose => quercetin-3,7-O-dirhamnoside + UDP + H+ (EC 2.4.1; RXNQT-4162)
   enzyme: quercetin 3-rhamnoside 7-O-rhamnosyltransferase, encoded by UGT89C1 (AT1G06000); evidence: PMID 17314094. Note: Utilizing transcriptome coexpression analysis comparing the correlation of the expression of known flavonoid biosynthetic genes with candidate genes a potential glycosyltransferase gene was identified in Arabidopsis thaliana. The gene (UGT89C1/At1g06000) encoded a flavonol 7-O-rhamnosyltransferase which exclusively rhamnosylated the 7-position of flavonol mono- and diglucosides and could only utilize UDP-β-L-rhamnose as sugar donor. The molecular function of the flavonol 7-O-rhamnosyltransferase was confirmed through T-DNA mutants with an transcriptional blocked UGT89C1. The metabolic profile of the knock-out mutant lacked all typical rhamnosylated compounds usually dominating the Arabidopsis wildtyp. The full length cDNA encoding the flavonol 7-O-rhamnosyltransferase was recombinant expressed in Escherichia coli and characterized in terms of catalytic properties. The flavonol 7-O-rhamnosyltransferase was able to catalyze the formation of kaempferol-3-rhamnoside-7-rhamnoside from kaempferol-3-rhamnoside, kaempferol-3-glucoside-7-rhamnoside from kaempferol-3-glucoside, kaempferol-3-O-gentiobioside-7-O-rhamnoside from kaempferol-3-gentiobioside and kaempferol 3-O-rhamnosyl(1->2)glucoside-7-O-rhamnoside from kaempferol 3-O-β-D-glucosyl-(1->2)-glucoside. When quercetin mono- and diglucosides were used as substrates the flavonol 7-O-rhamnosyltransferase converted with lower efficiency quercetin 3-O-rhamnoside to quercetin-3-rhamnoside-7-rhamnoside and with high efficiency quercetin-3-glucoside to quercetin-3-O-glucoside-7-O-rhamnoside, quercetin 3-O-sophoroside to quercetin 3-O-rhamnosyl(1->2)glucoside-7-O-rhamnoside and quercetin-3-gentiobioside to quercetin 3-O-gentiobioside-7-O-rhamnoside. The flavonol 7-O-rhamnosyltransferase was highly expressed in floral buds but showed only a low expression in roots, stems and siliques. Whereas the kaempferol glycosides dominated in leaves, quercetin glycosides were more abundant in floral buds and flowers [PMID 17314094].
10. UDP-α-D-glucose + quercetin-3-O-β-D-glucoside => quercetin 3,7-O-diglucoside + UDP (EC 2.4.1; RXN-8271)
   enzyme: flavonol 7-O-glucosyltransferase, encoded by UGT73B2 (AT4G34135); evidence: PMID 14697269. Note: The cDNA encoding a flavonol 3-O-glucosyltransferase (AtGT-1) was isolated from Arabidopsis thaliana. Its molecular function of attaching glucose to the 3-O-position of the C-ring was confirmed as recombinant protein expressed in E. coli. However, although the enzyme preferred to glucosylate the 3-O-position of flavonols such as kaempferol, quercetin and isorhamnetin, flavonoids missing the 3-hydroxyl group such as the flavanones eriodictyol and naringenin or the flavones luteolin and apigenin were glucosylated with high efficiency at the 7-O-position of the A-ring. In contrary to the reported substrate specificity of this enzyme another author reported the characterization of an enzyme encoded by the same locus (At4g34135) that has been specific for the 7-O-position (A-ring) of flavonols, flavanones and flavones but also had a lower affinity to glucosylate the 3-O-position (C-ring) of kaempferol and quercetin, eventually also forming the flavonol 3,5-diglucosides [PMID 14697269]. The reversed position preference of the two reported enzymes originating from the same locus remains to be validated but may reflect the low substrate specificity of that glucosyltransferase (UGT73B2). Additional information: The Arabidopsis locus At4g34135 consists of two splice variants (At4g34135.1 and At4g34135.2)
   follows step 2
